Pathway: glycosylphosphatidylinositol-anchor biosynthesis
Organism: Aspergillus fumigatus (strain ATCC MYA-4609 / CBS 101355 / FGSC A1100 / Af293) (Neosartorya fumigata)

Class: Glycolipid biosynthesis

Member: GPI mannosyltransferase 3, gene gpi10, UniProt Q4WPG0, EC 2.4.1.-
  Location: Endoplasmic reticulum membrane; Multi-pass membrane protein
  Function: Mannosyltransferase involved in glycosylphosphatidylinositol-anchor biosynthesis. Transfers the third mannose to Man2-GlcN-acyl-PI during GPI precursor assembly (By similarity).
Member: Glycosylphosphatidylinositol anchor biosynthesis protein 11, gene gpi11, UniProt Q4WIQ0
  Location: Endoplasmic reticulum membrane; Multi-pass membrane protein
  Function: Acts in the GPI biosynthetic pathway between GlcNAc-PI synthesis and GPI transfer to protein.
Member: GPI mannosyltransferase 1, gene gpi14, UniProt Q4WAH2, EC 2.4.1.-
  Location: Endoplasmic reticulum membrane; Multi-pass membrane protein
  Function: Mannosyltransferase involved in glycosylphosphatidylinositol-anchor biosynthesis. Transfers the first alpha-1,4-mannose to GlcN-acyl-PI during GPI precursor assembly. Required for cell wall integrity (By similarity).
Member: GPI mannosyltransferase 2, gene gpi18, UniProt Q4WQ21, EC 2.4.1.-
  Location: Endoplasmic reticulum membrane; Multi-pass membrane protein
  Function: Mannosyltransferase involved in glycosylphosphatidylinositol-anchor biosynthesis. Transfers the second mannose to the glycosylphosphatidylinositol during GPI precursor assembly (By similarity).
Member: GPI-anchored wall transfer protein 1, gene gwt1, UniProt Q873N1, EC 2.3.-.-
  Location: Endoplasmic reticulum membrane; Multi-pass membrane protein
  Function: Probable acetyltransferase, which acetylates the inositol ring of phosphatidylinositol during biosynthesis of GPI-anchor.
Member: GPI ethanolamine phosphate transferase 2, gene las21, UniProt Q4WDM5, EC 2.-.-.-
  Location: Endoplasmic reticulum membrane; Multi-pass membrane protein
  Function: Ethanolamine phosphate transferase involved in glycosylphosphatidylinositol-anchor biosynthesis. Transfers ethanolamine phosphate to the GPI second mannose (By similarity).
Member: GPI ethanolamine phosphate transferase 1, gene mcd4, UniProt Q4W9R7, EC 2.-.-.-
  Location: Endoplasmic reticulum membrane; Multi-pass membrane protein
  Function: Ethanolamine phosphate transferase involved in glycosylphosphatidylinositol-anchor biosynthesis. Transfers ethanolamine phosphate to the first alpha-1,4-linked mannose of the glycosylphosphatidylinositol precursor of GPI-anchor (By similarity).
Member: Protein pbn1, gene pbn1, UniProt Q4WU12
  Location: Endoplasmic reticulum membrane; Single-pass type III membrane protein
  Function: Required for proper folding and/or the stability of a subset of proteins in the endoplasmic reticulum. Component of glycosylphosphatidylinositol-mannosyltransferase 1 which transfers the first of the 4 mannoses in the GPI-anchor precursors during GPI-anchor biosynthesis. Probably acts by stabilizing the mannosyltransferase gpi14 (By similarity).
Member: GPI mannosyltransferase 4, gene smp3, UniProt Q4WTT7, EC 2.4.1.-
  Location: Endoplasmic reticulum membrane; Multi-pass membrane protein
  Function: Alpha-1,2-mannosyltransferase involved in glycosylphosphatidylinositol-anchor biosynthesis. Transfers a fourth mannose to trimannosyl-GPIs during GPI precursor assembly. The presence of a fourth mannose in GPI is essential in fungi (By similarity).
